Reaction: S-Adenosyl-L-methionine + (R,S)-Tetrahydrobenzylisoquinoline <-> S-Adenosyl-L-homocysteine + N-Methyl-(R,S)-tetrahydrobenzylisoquinoline (SABIO-RK)